PPM1L (Homo sapiens): relations recorded in HumanCyc
The pairs below are inferred automatically from reactions and complexes. Any citations are for those, not for the pair itself.

PPM1L catalyses a step that precedes the step catalysed by GALNT1 [PMID 7592619, 8690719]; GALNT10; GALNT11; GALNT12; GALNT13; GALNT14; GALNT15; GALNT16; GALNT17; GALNT18; GALNT2; GALNT3; GALNT4; GALNT5; GALNT6; GALNT7; GALNT8; GALNT9; GALNTL6; OGT [PMID 2137449]; SELENOO [PMID 30270044].